The Hedgehog signaling pathway
Molecular Genetics of Pancreatic Ductal Adenocarcinomas and Recent Implications for Translational Efforts. Georg Feldmann, et al. J Mol Diagn. 2008 Mar;10(2):111-122. PMC2259464, F3

The Hedgehog signaling pathway. The Hedgehog (Hh) signaling pathway involves a series of inhibitory interactions between secreted ligands, cell surface receptors, and cytoplasmic proteins, culminating in the activation of transcription and up-regulation of Hh target genes by the DNA-binding transcription factor GLI. The Hh signaling pathway is activated by binding of Hh ligands—Sonic, Desert, or Indian hedgehog (SHH, DHH, IHH)—to the 12-transmembrane receptor Patched (PTCH). This interaction releases the inhibitory effects of PTC on the 7-transmembrane smoothened (SMO) receptor, and the conformational change with activation that SMO undergoes, in turn, facilitates its inhibition of the cytoplasmic protein Suppressor of Fused (SUFU). SUFU inhibition allows GLI to escape cytoplasmic sequestration, on which it undergoes nuclear translocation and activates the transcription of Hh target genes.
